Relations of Homo sapiens SLC25A31 in Comparative Toxicogenomics Database, through Pathway Commons
Pathway Commons computed the links between genes from records about chemicals. Many just mean that two genes share a chemical or a treatment in the cited papers.

SLC25A31 has its state changed by CXCL8 [PMID 25435355, 28238931]; HSPA1A [PMID 25435355, 31730894].
SLC25A31 is affected by CD437 [PMID 26746582]; atrazine [PMID 22378314]; benzo[a]pyrene [PMID 22316170, 25435355, 27901495]; closantel [PMID 26746582]; valproic acid [PMID 29154799].